Reaction catalysed:
- verruculogen + dimethylallyl diphosphate = fumitremorgin A + diphosphate
Rhea reactions: verruculogen + dimethylallyl diphosphate = fumitremorgin A + diphosphate (RHEA:35979)
Pathways recorded on its proteins:
- Mycotoxin biosynthesis (1)

Swiss-Prot proteins (1 in 1 organisms):
- Aspergillus fischeri (strain ATCC 1020 / DSM 3700 / CBS 544.65 / FGSC A1164 / JCM 1740 / NRRL 181 / WB 181) (Neosartorya fischeri): ftmPT3 (A1DJ20)

This is EC 2.5.1.107, verruculogen prenyltransferase.
Class: Transferases (EC 2.-.-.-) > Transferring alkyl or aryl groups, other than methyl groups (EC 2.5.-.-) > Transferring alkyl or aryl groups, other than methyl groups (EC 2.5.1.-)
Comments:
- Found in a number of fungi.
- Catalyzes the last step in the biosynthetic pathway of the indole alkaloid fumitremorgin A.
- The enzyme from the fungus Neosartorya fischeri is also active with fumitremorgin B and 12alpha,13alpha-dihydroxyfumitremorgin C.
